Pathway: UDP-N-acetyl-alpha-D-glucosamine biosynthesis
Organism: Synechocystis sp. (strain ATCC 27184 / PCC 6803 / Kazusa)

Class: Nucleotide-sugar biosynthesis

Sub-pathway: N-acetyl-alpha-D-glucosamine 1-phosphate from alpha-D-glucosamine 6-phosphate (route II)
Step 2 of 2: Bifunctional protein GlmU, gene glmU (sll0899), UniProt Q55504, EC 2.7.7.23, 2.3.1.157
  alpha-D-glucosamine 1-phosphate + acetyl-CoA = N-acetyl-alpha-D-glucosamine 1-phosphate + CoA + H(+) [RHEA:13725]
  N-acetyl-alpha-D-glucosamine 1-phosphate + UTP + H(+) = UDP-N-acetyl-alpha-D-glucosamine + diphosphate [RHEA:13509]
  Cofactors: Mg(2+)
  Location: Cytoplasm
  Function: Catalyzes the last two sequential reactions in the de novo biosynthetic pathway for UDP-N-acetylglucosamine (UDP-GlcNAc). The C-terminal domain catalyzes the transfer of acetyl group from acetyl coenzyme A to glucosamine-1-phosphate (GlcN-1-P) to produce N-acetylglucosamine-1-phosphate (GlcNAc-1-P), which is converted into UDP-GlcNAc by the transfer of uridine 5-monophosphate (from uridine 5-triphosphate), a reaction catalyzed by the N-terminal domain.
  Evidence for the pathway: by sequence model

Sub-pathway: UDP-N-acetyl-alpha-D-glucosamine from N-acetyl-alpha-D-glucosamine 1-phosphate
Step 1 of 1: Bifunctional protein GlmU, gene glmU (sll0899), UniProt Q55504, EC 2.7.7.23, 2.3.1.157
  alpha-D-glucosamine 1-phosphate + acetyl-CoA = N-acetyl-alpha-D-glucosamine 1-phosphate + CoA + H(+) [RHEA:13725]
  N-acetyl-alpha-D-glucosamine 1-phosphate + UTP + H(+) = UDP-N-acetyl-alpha-D-glucosamine + diphosphate [RHEA:13509]
  Cofactors: Mg(2+)
  Location: Cytoplasm
  Function: Catalyzes the last two sequential reactions in the de novo biosynthetic pathway for UDP-N-acetylglucosamine (UDP-GlcNAc). The C-terminal domain catalyzes the transfer of acetyl group from acetyl coenzyme A to glucosamine-1-phosphate (GlcN-1-P) to produce N-acetylglucosamine-1-phosphate (GlcNAc-1-P), which is converted into UDP-GlcNAc by the transfer of uridine 5-monophosphate (from uridine 5-triphosphate), a reaction catalyzed by the N-terminal domain.
  Evidence for the pathway: by sequence model
